Caption: SREBP-2 mediated activation of the entire pathway for cholesterol synthesis in mammalian cells. Key biosynthetic intermediates are highlighted in yellow. Red italics denotes the fold increase in mRNA levels for each enzyme in TgSREBP-2 liver. Each value is the average of the two microarray hybridizations listed in Tables and . *, Desmosterol reductase was not represented on the microarray. The fold-increase value is from real-time PCR. †,17β-Hydroxysteroid dehydrogenase-7 has not been confirmed as a cholesterol biosynthetic enzyme.
Paper: Combined analysis of oligonucleotide microarray data from transgenic and knockout mice identifies direct SREBP target genes. Jay D. Horton, et al. Proc Natl Acad Sci U S A. 2003 Oct 14;100(21):12027-12032. PMC218707, Fig. 1
Pathway figure: SREBP-2 mediated activation of the entire pathway for cholesterol synthesis in mammalian cells
